Pathway figure: Centric view of JAK/STAT5 in intestinal homeostasis, infection, and inflammation
Paper: A centric view of JAK/STAT5 in intestinal homeostasis, infection, and inflammation. Marta Surbek, et al. Cytokine. ;139:155392-155392. PMC8276772, F1
Text mining of the figure suggests these Homo sapiens genes: JAK2, EPO, OSM, CCL11, BCL6, HP, BMI1, PRC1, POLI, CTCF, TET1, GRB2, NPM1, NPM2, BRCA1, NCOA1, PTEN, NCOR1, NCOR2, BCOR, HOPX, MTOR, RHO, OLFM4, ASCL2, SRC, PAK2, PAK1
Text mining of the figure suggests these Mus musculus genes: Jak2, Epo, Osm, Cxcl12, Ccl11, Bcl6, Hp, Mp, Bmi1, Ezh2, Prc1, ras, Poli, Ctcf, Tet1, Grb2, Npm1, Npm2, Brca1, ti, Pten, Ncor1, Ncor2, Bcor, Hopx, Mtor, Rho, Olfm4, Ascl2, Src, Pak2, Pak1

Caption: Cell signaling pathways involved in cytokine, hormone, growth factor and chemokine signaling in association with STAT5 functions. Signaling pathways, triggered by a plethora of cytokines, hormones, growth factors, and chemokines regulate survival, metabolism, and G1-S cell cycle progression, as well as chromatin remodeling through STAT5 involvement with and without pYSTAT5 function. Overexpression of growth factor/cytokine receptor and/or mutated downstream effectors are often found in the EGFR-RAS-RAF axis and PI3K-AKT-mTOR pathway. In the cytoplasm, STAT5A/B can be activated through phosphorylation of tyrosine residue at position 694/699 by JAK or tyrosine kinase receptor. STAT5A is translocated into the nucleus with the assistance of RHO/RAC, which phosphorylates a serine residue of STAT5A at position 779. There are complex homo- and heterodimers with STAT5B, and RHO/RAC can bind to serine phosphorylated STAT5A homo- or STAT5A/B heterodimers, forming a trimer. Besides, higher-order oligomer formation is facilitated by higher pYSTAT5 levels in a concentration-dependent manner. RHO and RAC can both trigger PAK1/2 kinase activation, which phosphorylates STAT5A to promote nuclear shuttling, or PAK kinases block the BCL6 transcription factor by serine phosphorylation. Interestingly, STAT5 binds to DNA as a transcription factor, competing with BCL6 for identical DNA binding sites, to promote transcription of the target genes. As discussed above, BCL6 acts as a locus repressor of STAT5A/B, autoregulating itself by two unique and distinct promoters. STAT5 can also recruit epigenetic modifiers, such as NCOR1/2, BCOR, HDAC3, EZH2, TET1/2 and CBP-P300. BCL6 and STAT5 also compete for corepressor binding. Even though only NCOR1/2 mapping was reported, BCOR attraction might be relevant as well. Furthermore, STAT5 acts on chromatin topology to consequently regulate the expression of genes, keeping the balance between renewal- (LGR5, OLFM4, ASCL4) and quiescence-associated genes (BMI1, HOPX, LRIG1). Surprisingly, unphosphorylated STAT5A (uSTAT5A) binds to heterochromatin protein 1 (HP1) to promote chromatin compaction. In comparison, the more oncogenic STAT5B gene product binds DNA more abundantly, which is antagonized by STAT5A, being itself under transcriptional regulation by TP53 action. Moreover, uSTAT5 was shown to be colocalized with CTCF in myeloid cells. CTCF transcription factor binding organizes chromatin into topology associated domains, where open and closed chromatin is folded by simplified schematic loop structures in association with Cohesin subunits (pink ring), separating them into different transcriptionally active or closed regions. Cohesin subunits, STAG1/2 are often mutated in colorectal cancer.
